Organism: Homo sapiens

## Function
Plays a key role in steroid hormone synthesis by enhancing the metabolism of cholesterol into pregnenolone. Mediates the transfer of cholesterol from the outer mitochondrial membrane to the inner mitochondrial membrane where it is cleaved to pregnenolone.

Enzyme or complex: StAR (Steroidogenic acute regulatory protein, mitochondrial, STAR, UniProt P49675)